Organism: Escherichia coli K-12 MG1655
EC: 1.2.4.2
General function: Involved in oxoglutarate dehydrogenase (succinyl-transferring) activity
Specific function: The 2-oxoglutarate dehydrogenase complex catalyzes the overall conversion of 2-oxoglutarate to succinyl-CoA and CO(2). It contains multiple copies of three enzymatic components:2- oxoglutarate dehydrogenase (E1), dihydrolipoamide succinyltransferase (E2) and lipoamide dehydrogenase (E3)

## Reactions
Oxoadipic acid + Enzyme N6-(lipoyl)lysine <=> [Dihydrolipoyllysine-residue succinyltransferase] S-glutaryldihydrolipoyllysine + Carbon dioxide
alpha-Ketoglutarate <=> [Dihydrolipoyllysine-residue succinyltransferase] S-succinyldihydrolipoyllysine + Carbon dioxide
Oxoglutaric acid + NAD + Coenzyme A => NADH + Carbon dioxide + Succinyl-CoA
a [2-oxoglutarate dehydrogenase E2 protein] N6-lipoyl-L-lysine + Oxoglutaric acid + Hydrogen ion => a [2-oxoglutarate dehydrogenase E2 protein] N6-S-succinyldihydrolipoyl-L-lysine + Carbon dioxide
Oxoglutaric acid + [dihydrolipoyllysine-residue succinyltransferase] lipoyllysine => [dihydrolipoyllysine-residue succinyltransferase] S-succinyldihydrolipoyllysine + Carbon dioxide

## Metabolites
alpha-Ketoglutarate; Carbon dioxide; Coenzyme A; Glutaryl-CoA; Hydrogen ion; NAD; NADH; Oxoadipic acid; Oxoglutaric acid; Succinyl-CoA; Thiamine pyrophosphate

## Gene Ontology
Function: binding; catalytic activity; oxidoreductase activity; oxidoreductase activity, acting on the aldehyde or oxo group of donors; oxidoreductase activity, acting on the aldehyde or oxo group of donors, disulfide as acceptor; oxoglutarate dehydrogenase (succinyl-transferring) activity; thiamin pyrophosphate binding; vitamin binding
Process: alcohol metabolic process; glucose catabolic process; glucose metabolic process; glycolysis; hexose metabolic process; metabolic process; monosaccharide metabolic process; small molecule metabolic process

## References
PMID 9278503, PMID 6376123, PMID 16738553, PMID 8905232

Protein: 2-oxoglutarate dehydrogenase E1 component (sucA, b0726, UniProt P0AFG3); also called Alpha-ketoglutarate dehydrogenase